Kinetic measurements of one enzymatic reaction
Homo sapiens: carboxylesterase (EC 3.1.1.1), CES2 (O00748). Source: Characterization of pyrethroid hydrolysis by the human liver carboxylesterases hCE-1 and hCE-2 (PMID 16359636).
  - forward direction; tissue liver; rate law Michaelis-Menten; recombinant; pH 8, 37 °C; kcat 0.005667 ± 0.0008333 s^-1, Km(alpha-Cyano-(6-methoxy-2-naphthyl)-methyl-3-(2,2-dimethylvinyl)-2,2-dimethylcyclopropane carboxylate) 2.1e-06 ± 3e-07 M, kcat/Km(alpha-Cyano-(6-methoxy-2-naphthyl)-methyl-3-(2,2-dimethylvinyl)-2,2-dimethylcyclopropane carboxylate) 2667 ± 333.3 M^-1 s^-1
Homo sapiens: carboxylesterase (EC 3.1.1.1), CES1 (P23141). Source: Characterization of pyrethroid hydrolysis by the human liver carboxylesterases hCE-1 and hCE-2 (PMID 16359636).
  - forward direction; tissue liver; rate law Michaelis-Menten; recombinant; pH 8, 37 °C; kcat/Km(alpha-Cyano-(6-methoxy-2-naphthyl)-methyl-3-(2,2-dimethylvinyl)-2,2-dimethylcyclopropane carboxylate) 2333 ± 500 M^-1 s^-1, Km(alpha-Cyano-(6-methoxy-2-naphthyl)-methyl-3-(2,2-dimethylvinyl)-2,2-dimethylcyclopropane carboxylate) 1.8e-06 ± 3e-07 M, kcat 0.004167 ± 0.001 s^-1

Reaction: H2O + alpha-Cyano-(6-methoxy-2-naphthyl)-methyl-3-(2,2-dimethylvinyl)-2,2-dimethylcyclopropane carboxylate <-> alpha-Cyano-(6-methoxy-2-naphthyl)-methanol + 3-(2,2-Dimethylvinyl)-2,2-dimethylcyclopropane carboxylate (SABIO-RK)